Nimodipine
Saimiri, Comparative Toxicogenomics Database, MeSH D009553

Effects on cell and tissue processes:
- Nimodipine inhibits the reaction [Cocaine results in increased regulation of blood pressure], in Cardiovascular System (PMID 2304922)
